N-Carbamyl-L-glutamate (cpd03460) in ModelSEED biochemistry

formula C6H8N2O5, charge -2, mass 188.0; SMILES NC(=O)N[C@@H](CCC(=O)[O-])C(=O)[O-]; InChIKey LCQLHJZYVOQKHU-VKHMYHEASA-L

Synonyms: N-carbamoyl-L-glutamate; Carglumic acid

KEGG C05829; MetaCyc N-CARBAMYL-L-GLUTAMATE

Formed in:
- H2O + Hydantoin-propionate <=> H+ + N-Carbamyl-L-glutamate (rxn03329)
- 2 H+ [outside] + N-Carbamyl-L-glutamate [outside] <=> 2 H+ [inside] + N-Carbamyl-L-glutamate [inside] (rxn11406)
Consumed in:
- H2O + 2 H+ + N-Carbamyl-L-glutamate => CO2 + NH3 + L-Glutamate (rxn00188, EC 3.5.1.87)